Glycogen biosynthesis in Vibrio cholerae serotype O1 (strain ATCC 39541 / Classical Ogawa 395 / O395)

Class: Glycan biosynthesis

Member: Glycogen synthase, gene glgA (VC0395_A1329), UniProt A5F7G0, EC 2.4.1.21
  [(1->4)-alpha-D-glucosyl](n) + ADP-alpha-D-glucose = [(1->4)-alpha-D-glucosyl](n+1) + ADP + H(+) [RHEA:18189]
  Function: Synthesizes alpha-1,4-glucan chains using ADP-glucose.
  Evidence for the pathway: by sequence model
